Curated chemical-gene interactions, Comparative Toxicogenomics Database
Organism: Cavia porcellus

The compound results in increased activity of protein:
- CYSLTR1 (PMID 1651863)

Interactions in context:
- acivicin inhibits the reaction [LY 171883 inhibits the reaction [the compound results in increased activity of CYSLTR1 protein]] (PMID 1651863)
- acivicin inhibits the reaction [zafirlukast inhibits the reaction [the compound results in increased activity of CYSLTR1 protein]] (PMID 1651863)
- acivicin promotes the reaction [the compound results in increased activity of CYSLTR1 protein] (PMID 1651863)
- LY 171883 inhibits the reaction [the compound results in increased activity of CYSLTR1 protein] (PMID 1651863)
- zafirlukast inhibits the reaction [the compound results in increased activity of CYSLTR1 protein] (PMID 1651863)

Effects on cell and tissue processes:
- the compound results in increased smooth muscle contraction, in Ileum (PMID 22311975)
- tablysin-15, Tabanus yao inhibits the reaction [the compound results in increased smooth muscle contraction], in Ileum (PMID 22311975)

Compound: Leukotriene C4 (MeSH D017997)
